dimethyl phthalate
Xenopus tropicalis, Comparative Toxicogenomics Database, MeSH C024629

Dimethyl phthalate affects the expression of mRNA:
- ABCA8, ABCC4, ABCG5, ABCG8, ABHD5, ABRAXAS1, ACAT1, ACAT2, ACR, ACTN4, ACTR2, ADAM10, ADAP1, ADCY6, ADH1B, ADORA1, AKAP10, AKR1C1, ALDH1A1, ALDH1A2, ALDH1A3, ALDH1B1, ALDH7A1, ALDOC, ALK, AMD1, ANKS1A, ANPEP, AOC3, APC, APOO, AQP2, ARF6, ASAH2, ASF1A, ASL, ASPM, ATF5, ATG9A, ATP1A2, ATP2A1, ATP5F1A, ATP6AP2, ATR, ATXN1, ATXN2, AXL, BAIAP2, BCCIP, BCO1, BDNF, BFSP1, BIN1, BRAF, BTK, CAD, CAPN10, CAPN5, CAPN8, CARTPT, CASP7, CASR, CBL, CCK, CCN2, CCNB2, CCR6, CD247, CD9, CDC20, CDC25A, CDC27, CDC7, CDH2, CDK10, CDK11B, CDK5, CDK8, CDK9, CDT1, CEBPE, CENPF, CERK, CETN3, CHST14, CKM, CLCN3, CLDN4, CLEC11A, CLIP1, CLNS1A, CNOT1, CNOT2, COL1A1, COL2A1, COMMD1, COX4I2, CP, CPA6, CPAP, CPB1, CPEB1, CPM, CREBBP, CROT, CRP, CSNK1D, CTNNB1, CTNND1, CTRB1, CTSC, CUL3, CUL4A, CYLD, CYP2A6, CYP2C18, CYP3A4, CYP46A1, DAB2, DAPK2, DCLK1, DCP2, DCX, DDB2, DDX39A, DEDD, DERL1, DHCR24, DHX9, DICER1, DNASE1, DNTT, DOT1L, DPAGT1, DRD1, DTX1, DUSP12, DUSP5, DUSP6, DYNC1H1, DYRK1A, E2F8, EED, EEF1D, EEF2, EGR1, EIF3A, ELK1, ELOB, ENTPD7 (PMID 26924002)
- EPM2A, EPN1, EPRS1, ERBB2, ERBB3, ERP29, ESPL1, ESRRA, EXOSC10, EZH2, F7, FAM110C, FANCA, FBXO3, FBXW7, FGF4, FIGN, FLT1, FOSL1, FOXC1, FOXF1, FSCN1, FZR1, GABARAP, GADD45GIP1, GALR1, GAN, GBA3, GBP1, GDF9, GFI1B, GGNBP2, GHR, GJA1, GJB1, GLG1, GMNN, GNL1, GNRHR, GPER1, GPX3, GRIA1, GSN, H1F7, H2AX, H3C13, HACE1, HAS1, HDAC1, HDAC4, HDAC5, HDAC7, HES5, HIF1AN, HIP1, HK2, HNRNPC, HOXB3, HOXC10, HRH3, HSPA9, IFT88, IGF1, IGFBP5, INA, ING2, INO80, INPP5D, IRAK1, IRF9, ITGB7, ITLN1, ITPA, JUP, KAL1, KALRN, KCNA2, KCNJ3, KCNK2, KCNMB3, KHDRBS3, KIF11, KIF14, KIF20A, KIF4A, KIFC1, KISS1, KL, KLF15, KLF2, KLF9, KPNA2, KPNB1, KRT10, KRT14, KRT19, L3MBTL1, LAMTOR5, LATS1, LCP1, LIMK1, LIN28A, LMNB1, LMNB2, LPIN2, LRRCC1, LTBP1, MAOB, MAP2K4, MAP3K5, MAPK12, MAPK6, MARK3, MBTPS1, MCM4, MCM7, MCM8, MFAP1, MFN2, MLH1, MMP1, MMP17, MOK, MOS, MSH2, MSN, MTA2, MTERF3, MTSS1, MUC5AC, MYF5, MYH1, MYO10, MYO5B, MYOC, MYOD1, NAGA, NAP1L1, NAT10, NBN, NCAPD2, NCF1, NCOR2, NDEL1, NDRG1, NEDD9, NEK11, NEK2, NEK3, NEK9 (PMID 26924002)
- NEUROD1, NFIL3, NFYA, NOA1, NOCT, NOLC1, NONO, NOP53, NOSTRIN, NOX1, NPB, NPR2, NPRL2, NPY1R, NR1H2, NR1I2, NR2C2, NRL, NTRK1, NUCB2, NUDCD3, OLIG2, OPN1MW, ORC6, OSBP, OSBPL9, OSGEP, OVOL1, P2RY10, P2RY12, P2RY2, P2RY4, P4HB, PA2G4, PABPN1, PAH, PARD3, PARG, PAWR, PAXIP1, PCK1, PCSK7, PDCD4, PDCD5, PDE10A, PDE1C, PDE4D, PDGFRB, PEPD, PER2, PGGT1B, PHF13, PIK3CA, PIK3R3, PINX1, PIP4K2C, PIP5K1B, PLA2G10, PLK4, PNPLA6, PNPLA8, PNPT1, PNRC2, POLRMT, POP4, PPA1, PPP1CA, PPP1R10, PPP1R7, PPP4C, PPYR1, PRDM5, PRDX6, PRKCQ, PRMT1, PROM1, PRPF4, PRPF4B, PRSS8, PSMC5, PSMD10, PTF1A, PTGR1, PTPN6, PURA, RAD17, RAD52, RALA, RBFOX1, RCVRN, RET, RGCC, RGN, RGS1, RGS12, RGS13, RNPEP, RPA1, RPH3AL, RPL11, RPL23A, RPS2, RPS6KA3, RPS6KB1, RPSA, RRM2B, RSAD2, RUNX1, RUNX2, SASS6, SAT1, SCARB2, SCNN1B, SCYL1, SEM1, SENP6, SEPTIN5, SERPINB6, SETX, SF3A2, SF3B3, SFPQ, SFTPD, SGPL1, SHOX, SIAH1, SIGMAR1, SIK2, SIP1, SIRT1, SKIL, SLC12A2, SLC1A3, SLC24A3, SLC26A6, SLC5A8, SLC9A3R1, SLK, SMARCB1, SMARCE1, SMTN, SNAP25, SNF8, SOCS1, SOD1, SORCS2, SORL1, SORT1, SOX11, SOX17 (PMID 26924002)
- SP3, SP7, SPDL1, SPIRE1, SPIRE2, SPTB, SRI, ST14, ST3GAL5, STAB1, STAG1, STARD10, STAT1, STAT3, STK17A, STK38, SUCNR1, SUDS3, SUGT1, SULT1C2, SUZ12, SYK, SYP, SYVN1, TACC1, TAGLN, TALDO1, TARDBP, TEAD1, TEX14, TFAP2A, TFB2M, TGFBI, TGFBR1, THOC5, THRA, TIAM1, TLK1, TLN1, TLR1, TLX1, TM9SF3, TNFAIP6, TOM1, TOP1, TOP3A, TOP3B, TRA2B, TRAF3IP2, TRAF5, TRHR, TRPC3, TRPC4, TSC1, TST, TUBA4A, TUBGCP3, TUBGCP5, TWIST1, TXNL4A, UBE2I, UBQLN1, UCHL3, UGT3A2, USP39, USP4, USP8, VAPB, VIP, VPS33B, VPS4A, VRK1, WEE1, WNT11, XPC, XRCC6, YES1, YWHAH, YY1, ZMPSTE24, ZP3, ZP4, ZWILCH (PMID 26924002)

Dimethyl phthalate results in increased expression of mRNA:
- ABCC5, ABCG2, ACR, ACTR2, ACTR3, ADORA1, ANK2, AQP1, AQP9, C1QBP, C3, CALD1, CAPN1, CFP, CRP, CRYAB, CTSB, CTSD, CTSE, CTSS, CYP1B1, CYP2D6, CYP4B1, DIO1, DNASE1L3, DPP4, EIF2AK2, ENGASE, ERCC1, F10, FGF23, GPX1, GPX4, GSTA1, GSTM1, GSTP1, GZMA, HADH, HGF, HMGCR, HSD17B1, HSD17B4, HSP90B1, HSPA8, HTRA1, IGF2R, INSIG1, ITPR2, JARID2, JUN, KMT2A, LPL, MMP9, MYB, NCOR1, NEU1, NFATC4, NNMT, NNT, PCK2, PDE5A, PLA2G6, PNLIPRP2, POLD1, POT1, PPARGC1B, PRDX1, PRSS2, PTGER2, PVALB, RAD51, REN, SELS, SLC16A7, SLC19A1, SLC22A6, SLC22A8, SLC26A4, SLCO2A1, SMAD2, SPARC, STK4, TBX20, TIMP1, TNNI3, TOP2B, TPMT, TXN, UCP2, UROD, XDH, YBX1 (PMID 26924002)

Dimethyl phthalate results in decreased expression of mRNA:
- A2M, ABCB4, ABCC3, ACAA1, ACOD1, ADH1C, ADRB2, AHRR, AKR1D1, ALOX5, ALPI, ANGPT2, ANXA2, AQP7, BECN1, BRS3, BSG, CADPS, CAPN2, CCND1, CDK1, CDK2, CELA1, CFD, CH25H, CHST14, CPA1, CRH, CTSK, CYP17A1, DCT, FAAH, FABP6, FCN1, FGF9, FGFR4, FMO1, FMO3, FOS, FOXO3, GLRX, GRHPR, GSK3B, GSTA4, GSTT1, GSTZ1, HDAC3, HTT, ITGA2B, ITGA6, ITGB2, ITPR1, LORICRIN, LPCAT3, LTF, MAEA, MAN1A2, MASP1, MGAM, MSX1, MTHFR, NCOA2, NCOA3, NOG, NOS3, NQO1, NTS, OPRK1, PC, PCSK1, PDIA4, PLB1, PNLIP, PPOX, PRDM16, PRDX4, PRKG1, SELENOP1, SERPINE1, SERPINF2, SLC11A2, SLC15A2, SLC25A20, SLC2A2, SLC30A1, SLC5A1, STAT5B, SULT2B1, TP53I3, VIM (PMID 26924002)
